# Oxidative phosphorylation
KEGG reference pathway map00190
Class: Metabolism > Energy metabolism

## Fumarate reductase, prokaryotes (module M00150)
1) Succinate + Quinone => Fumarate + Hydroquinone. Reaction R02164: Quinone + Succinate <=> Hydroquinone + Fumarate [EC 1.3.5.1]. Catalysed by succinate dehydrogenase flavoprotein subunit (frdA, fdrA, K00233); succinate dehydrogenase (ubiquinone) flavoprotein subunit (SDHA, SDH1, K00234); succinate dehydrogenase (ubiquinone) iron-sulfur subunit (SDHB, SDH2, K00235); succinate dehydrogenase (ubiquinone) cytochrome b560 subunit (SDHC, SDH3, K00236); succinate dehydrogenase (ubiquinone) membrane anchor subunit (SDHD, SDH4, K00237); succinate dehydrogenase flavoprotein subunit (sdhA, frdA, K00239); succinate dehydrogenase iron-sulfur subunit (sdhB, frdB, K00240); succinate dehydrogenase cytochrome b subunit (sdhC, frdC, K00241); succinate dehydrogenase membrane anchor subunit (sdhD, frdD, K00242); succinate dehydrogenase flavoprotein subunit (frdA, K00244); succinate dehydrogenase iron-sulfur subunit (frdB, K00245); succinate dehydrogenase subunit C (frdC, K00246); succinate dehydrogenase subunit D (frdD, K00247); succinate dehydrogenase subunit D (sdhD, frdD, K18859); succinate dehydrogenase subunit D (sdhD, frdD, K18860); succinate dehydrogenase (ubiquinone) subunit 4 (SDH4, K25801); succinate dehydrogenase iron-sulfur subunit (frdB, fdrB, K25995); succinate dehydrogenase subunit C (frdC, fdrC, K25996). Genes: human SDHA, SDHB, SDHC, SDHD; budding yeast SDH9, SDH1, SDH2, SDH3, SHH3, SDH4, SHH4; Arabidopsis SDH1-2, SDH1-1, SDH2-1, SDH2-2, SDH2-3, SDH3-2, SDH3-1, SDH4; E. coli sdhA, sdhB, sdhC, sdhD, frdA, frdB, frdC, frdD.

## NADH:ubiquinone oxidoreductase, mitochondria (module M00142)
1) Ubiquinone + NADH + H+ => Ubiquinol + NAD+. Reaction R11945: Ubiquinone + NADH + H+ + 4 H+ <=> Ubiquinol + NAD+ + 4 H+ [EC 7.1.1.2]. Catalysed by NADH-quinone oxidoreductase subunit A (nuoA, K00330); NADH-quinone oxidoreductase subunit B (nuoB, K00331); NADH-quinone oxidoreductase subunit C (nuoC, K00332); NADH-quinone oxidoreductase subunit D (nuoD, K00333); NADH-quinone oxidoreductase subunit E (nuoE, K00334); NADH-quinone oxidoreductase subunit F (nuoF, K00335); NADH-quinone oxidoreductase subunit G (nuoG, K00336); NADH-quinone oxidoreductase subunit H (nuoH, K00337); NADH-quinone oxidoreductase subunit I (nuoI, K00338); NADH-quinone oxidoreductase subunit J (nuoJ, K00339); NADH-quinone oxidoreductase subunit K (nuoK, K00340); NADH-quinone oxidoreductase subunit L (nuoL, K00341); NADH-quinone oxidoreductase subunit M (nuoM, K00342); NADH-quinone oxidoreductase subunit N (nuoN, K00343); NADH-ubiquinone oxidoreductase chain 1 (ND1, K03878); NADH-ubiquinone oxidoreductase chain 2 (ND2, K03879); NADH-ubiquinone oxidoreductase chain 3 (ND3, K03880); NADH-ubiquinone oxidoreductase chain 4 (ND4, K03881); NADH-ubiquinone oxidoreductase chain 4L (ND4L, K03882); NADH-ubiquinone oxidoreductase chain 5 (ND5, K03883); NADH-ubiquinone oxidoreductase chain 6 (ND6, K03884); NADH dehydrogenase (ubiquinone) Fe-S protein 1 (NDUFS1, K03934); NADH dehydrogenase (ubiquinone) Fe-S protein 2 (NDUFS2, K03935); NADH dehydrogenase (ubiquinone) Fe-S protein 3 (NDUFS3, K03936); NADH dehydrogenase (ubiquinone) Fe-S protein 7 (NDUFS7, K03940); NADH dehydrogenase (ubiquinone) Fe-S protein 8 (NDUFS8, K03941); NADH dehydrogenase (ubiquinone) flavoprotein 1 (NDUFV1, K03942); NADH dehydrogenase (ubiquinone) flavoprotein 2 (NDUFV2, K03943); NAD(P)H-quinone oxidoreductase subunit 1 (ndhA, K05572); NAD(P)H-quinone oxidoreductase subunit 2 (ndhB, K05573); NAD(P)H-quinone oxidoreductase subunit 3 (ndhC, K05574); NAD(P)H-quinone oxidoreductase subunit 4 (ndhD, K05575); NAD(P)H-quinone oxidoreductase subunit 4L (ndhE, K05576); NAD(P)H-quinone oxidoreductase subunit 5 (ndhF, K05577); NAD(P)H-quinone oxidoreductase subunit 6 (ndhG, K05578); NAD(P)H-quinone oxidoreductase subunit H (ndhH, K05579); NAD(P)H-quinone oxidoreductase subunit I (ndhI, K05580); NAD(P)H-quinone oxidoreductase subunit J (ndhJ, K05581); NAD(P)H-quinone oxidoreductase subunit K (ndhK, K05582); NAD(P)H-quinone oxidoreductase subunit L (ndhL, K05583); NAD(P)H-quinone oxidoreductase subunit M (ndhM, K05584); NAD(P)H-quinone oxidoreductase subunit N (ndhN, K05585); bidirectional [NiFe] hydrogenase diaphorase subunit (hoxE, K05586); bidirectional [NiFe] hydrogenase diaphorase subunit (hoxF, K05587); bidirectional [NiFe] hydrogenase diaphorase subunit (hoxU, K05588); NADH-quinone oxidoreductase subunit C/D (nuoCD, K13378); NADH-quinone oxidoreductase subunit B/C/D (nuoBCD, K13380); NADH-quinone oxidoreductase subunit L/M (nuoLM, K15863). Genes: human MT-ND1, MT-ND2, MT-ND3, MT-ND4, MT-ND4L, MT-ND5, MT-ND6, NDUFS1, NDUFS2, NDUFS3, NDUFS7, NDUFS8, NDUFV1, NDUFV2; Arabidopsis AT2G07785, nad1, AT2G07689, nad2, AT2G07751, nad3, nad4, nad4L, nad5, nad6, EMB1467, nad7, nad9, AT5G11770, AT1G16700, AT1G79010, CI51, AT4G02580, ndhA, ndhB, ndhC, ndhD, ndhE, ndhF, ndhG, ndhH, ndhI, ndhJ, ndhK; E. coli nuoA, nuoB, nuoE, nuoF, nuoG, nuoH, nuoI, nuoJ, nuoK, nuoL, nuoM, nuoN, nuoC.

## Succinate dehydrogenase (ubiquinone) (module M00148)
1) Reaction R13223: Ubiquinone + Succinate <=> Ubiquinol + Fumarate [EC 1.3.5.1]. Catalysed by succinate dehydrogenase (ubiquinone) flavoprotein subunit (SDHA, SDH1, K00234); succinate dehydrogenase (ubiquinone) iron-sulfur subunit (SDHB, SDH2, K00235). Genes: human SDHA, SDHB; budding yeast SDH9, SDH1, SDH2; Arabidopsis SDH1-2, SDH1-1, SDH2-1, SDH2-2, SDH2-3.

## F-type ATPase, prokaryotes and chloroplasts (module M00157)
1) ADP + Orthophosphate => ATP + H2O. Reaction R00086: ATP + H2O <=> ADP + Orthophosphate [EC 3.6.1.15, 3.6.1.5, 3.6.1.8, 7.1.2.2, 3.6.1.-]. Enzyme: nucleoside-triphosphate phosphatase.

## Other orthologs on the map
- cytochrome c oxidase cbb3-type subunit I (ccoN, K00404) [EC 7.1.1.9]
- cytochrome c oxidase cbb3-type subunit II (ccoO, K00405)
- cytochrome c oxidase cbb3-type subunit III (ccoP, K00406)
- cytochrome c oxidase cbb3-type subunit IV (ccoQ, K00407)
- ubiquinol-cytochrome c reductase cytochrome b/c1 subunit (fbcH, K00410)
- ubiquinol-cytochrome c reductase iron-sulfur subunit (UQCRFS1, RIP1, K00411) [EC 7.1.1.8]: human UQCRFS1; budding yeast RIP1
- ubiquinol-cytochrome c reductase cytochrome b subunit (CYTB, petB, K00412): human MT-CYB; budding yeast COB, BI2, BI3, BI4
- ubiquinol-cytochrome c reductase cytochrome c1 subunit (CYC1, CYT1, K00413): human CYC1; budding yeast CYT1
- ubiquinol-cytochrome c reductase core subunit 1 (QCR1, UQCRC1, K00414): human UQCRC1; budding yeast COR1
- ubiquinol-cytochrome c reductase core subunit 2 (QCR2, UQCRC2, K00415): human UQCRC2; budding yeast QCR2
- ubiquinol-cytochrome c reductase subunit 6 (QCR6, UQCRH, K00416): human UQCRHL, UQCRH; budding yeast QCR6
- ubiquinol-cytochrome c reductase subunit 7 (QCR7, UQCRB, K00417): human UQCRB; budding yeast QCR7
- ubiquinol-cytochrome c reductase subunit 8 (QCR8, UQCRQ, K00418): human UQCRQ; budding yeast QCR8
- ubiquinol-cytochrome c reductase subunit 9 (QCR9, UCRC, K00419): human UQCR10; budding yeast QCR9
- ubiquinol-cytochrome c reductase subunit 10 (QCR10, UQCR, K00420): human UQCR11; budding yeast QCR10
- cytochrome bd-I ubiquinol oxidase subunit X (cydX, K00424) [EC 7.1.1.7]: E. coli cydX
- cytochrome bd ubiquinol oxidase subunit I (cydA, K00425) [EC 7.1.1.7]: E. coli cydA, appC
- cytochrome bd ubiquinol oxidase subunit II (cydB, K00426) [EC 7.1.1.7]: E. coli cydB, appB
- polyphosphate kinase (ppk1, K00937) [EC 2.7.4.1]: E. coli ppk
- inorganic pyrophosphatase (ppa, K01507) [EC 3.6.1.1]: human PPA2, PPA1; budding yeast IPP1, PPA2; E. coli ppa
- H+-transporting ATPase (PMA1, PMA2, K01535) [EC 7.1.2.1]: budding yeast PMA1, PMA2
- H+/K+-exchanging ATPase subunit alpha (ATP4A, K01542) [EC 7.2.2.19]: human ATP4A
- H+/K+-exchanging ATPase subunit beta (ATP4B, K01543) [EC 7.2.2.19]: human ATP4B
- non-gastric H+/K+-exchanging ATPase (ATP12A, K01544) [EC 7.2.2.19]: human ATP12A
- F-type H+-transporting ATP synthase subunit e (TIM11, ATP21, K01549): budding yeast TIM11
- V/A-type H+/Na+-transporting ATPase subunit G/H (ATPVG, ahaH, K02107)
- F-type H+-transporting ATPase subunit a (ATPF0A, atpB, K02108): E. coli atpB
- F-type H+-transporting ATPase subunit b (ATPF0B, atpF, K02109): E. coli atpF
- F-type H+-transporting ATPase subunit c (ATPF0C, atpE, K02110): E. coli atpE
- F-type H+/Na+-transporting ATPase subunit alpha (ATPF1A, atpA, K02111) [EC 7.1.2.2, 7.2.2.1]: E. coli atpA
- F-type H+/Na+-transporting ATPase subunit beta (ATPF1B, atpD, K02112) [EC 7.1.2.2, 7.2.2.1]: E. coli atpD
- F-type H+-transporting ATPase subunit delta (ATPF1D, atpH, K02113): E. coli atpH
- F-type H+-transporting ATPase subunit epsilon (ATPF1E, atpC, K02114): E. coli atpC
- F-type H+-transporting ATPase subunit gamma (ATPF1G, atpG, K02115): E. coli atpG
- V/A-type H+/Na+-transporting ATPase subunit A (ATPVA, ntpA, K02117) [EC 7.1.2.2, 7.2.2.1]
- V/A-type H+/Na+-transporting ATPase subunit B (ATPVB, ntpB, K02118)
- V/A-type H+/Na+-transporting ATPase subunit C (ATPVC, ntpC, K02119)
- V/A-type H+/Na+-transporting ATPase subunit D (ATPVD, ntpD, K02120)
- V/A-type H+/Na+-transporting ATPase subunit E (ATPVE, ntpE, K02121)
- V/A-type H+/Na+-transporting ATPase subunit F (ATPVF, ntpF, K02122)
- V/A-type H+/Na+-transporting ATPase subunit I (ATPVI, ntpI, K02123)
- V/A-type H+/Na+-transporting ATPase subunit K (ATPVK, ntpK, K02124)
- F-type H+-transporting ATPase subunit 8 (ATPeF08, MTATP8, K02125): human MT-ATP8; budding yeast ATP8
- F-type H+-transporting ATPase subunit a (ATPeF0A, MTATP6, K02126): human MT-ATP6; budding yeast ATP6
- F-type H+-transporting ATPase subunit b (ATPeF0B, ATP5F1, K02127): human ATP5PB; budding yeast ATP4
- F-type H+-transporting ATPase subunit c (ATPeF0C, ATP5G, K02128): human ATP5MC1, ATP5MC2, ATP5MC3; budding yeast OLI1
- F-type H+-transporting ATPase subunit e (ATPeF0E, ATP5I, K02129): human ATP5ME
- F-type H+-transporting ATPase subunit f (ATPeF0F, ATP5J2, K02130): human 124901481, ATP5MF
- F-type H+-transporting ATPase subunit 6 (ATPeF0F6, ATP5J, K02131): human ATP5PF
- F-type H+-transporting ATPase subunit alpha (ATPeF1A, ATP5A1, K02132): human ATP5F1A; budding yeast ATP1
- F-type H+-transporting ATPase subunit beta (ATPeF1B, ATP5B, K02133) [EC 7.1.2.2]: human ATP5F1B; budding yeast ATP2
- F-type H+-transporting ATPase subunit delta (ATPeF1D, ATP5D, K02134): human ATP5F1D; budding yeast ATP16
- F-type H+-transporting ATPase subunit epsilon (ATPeF1E, ATP5E, K02135): human ATP5F1E; budding yeast ATP15
- F-type H+-transporting ATPase subunit gamma (ATPeF1G, ATP5C1, K02136): human ATP5F1C; budding yeast ATP3
- F-type H+-transporting ATPase subunit O (ATPeF0O, ATP5O, K02137): human ATP5PO; budding yeast ATP5
- F-type H+-transporting ATPase subunit d (ATPeF0D, ATP5H, K02138): human ATP5PD; budding yeast ATP7
- F-type H+-transporting ATPase subunit f (ATPeFF, ATP17, K02139): budding yeast ATP17
- F-type H+-transporting ATPase subunit g (ATPeFG, ATP5L, K02140): human ATP5MG, ATP5MGL; budding yeast ATP20
- F-type H+-transporting ATPase subunit h (ATPeFH, ATP14, K02141): budding yeast ATP14
- F-type H+-transporting ATPase subunit j (ATPeFJ, ATP18, K02142): budding yeast ATP18
- F-type H+-transporting ATPase subunit k (ATPeFK, ATP19, K02143): budding yeast ATP19, MCO10
- V-type H+-transporting ATPase subunit H (ATPeV1H, K02144): human ATP6V1H; budding yeast VMA13
- V-type H+-transporting ATPase subunit A (ATPeV1A, ATP6A, K02145) [EC 7.1.2.2]: human ATP6V1A; budding yeast VMA1
- V-type H+-transporting ATPase subunit d (ATPeV0D, ATP6D, K02146): human ATP6V0D2, ATP6V0D1; budding yeast VMA6
- V-type H+-transporting ATPase subunit B (ATPeV1B, ATP6B, K02147): human ATP6V1B1, ATP6V1B2; budding yeast VMA2
- V-type H+-transporting ATPase subunit C (ATPeV1C, ATP6C, K02148): human ATP6V1C2, ATP6V1C1; budding yeast VMA5
- V-type H+-transporting ATPase subunit D (ATPeV1D, ATP6M, K02149): human ATP6V1D; budding yeast VMA8
- V-type H+-transporting ATPase subunit E (ATPeV1E, ATP6E, K02150): human ATP6V1E1, ATP6V1E2; budding yeast VMA4
- V-type H+-transporting ATPase subunit F (ATPeV1F, ATP6S14, K02151): human ATP6V1FP2, ATP6V1F; budding yeast VMA7
- V-type H+-transporting ATPase subunit G (ATPeV1G, ATP6G, K02152): human ATP6V1G3, ATP6V1G2, ATP6V1G1; budding yeast VMA10
- V-type H+-transporting ATPase subunit e (ATPeV0E, ATP6H, K02153): human ATP6V0E2, ATP6V0E1; budding yeast VMA9
- V-type H+-transporting ATPase subunit a (ATPeV0A, ATP6N, K02154): human TCIRG1, ATP6V0A2, ATP6V0A4, ATP6V0A1; budding yeast STV1, VPH1
- V-type H+-transporting ATPase 16kDa proteolipid subunit (ATPeV0C, ATP6L, K02155): human ATP6V0C; budding yeast VMA3, VMA11
- cytochrome c oxidase subunit 1 (COX1, K02256) [EC 7.1.1.9]: human MT-CO1; budding yeast COX1, AI4, AI5_ALPHA
- heme o synthase (COX10, ctaB, K02257) [EC 2.5.1.141]: human COX10; budding yeast COX10; E. coli cyoE
- cytochrome c oxidase assembly protein subunit 11 (COX11, ctaG, K02258): human COX11; budding yeast COX11
- heme a synthase (COX15, ctaA, K02259) [EC 1.17.99.9]: human COX15; budding yeast COX15
- cytochrome c oxidase assembly protein subunit 17 (COX17, K02260): human COX17; budding yeast COX17
- cytochrome c oxidase subunit 2 (COX2, K02261): human MT-CO2; budding yeast COX2
- cytochrome c oxidase subunit 3 (COX3, K02262): human MT-CO3; budding yeast COX3
- cytochrome c oxidase subunit 4 (COX4, K02263): human COX4I1, COX4I2; budding yeast COX5B, COX5A
- cytochrome c oxidase subunit 5a (COX5A, K02264): human COX5A; budding yeast COX6
- cytochrome c oxidase subunit 5b (COX5B, K02265): human COX5B; budding yeast COX4
- cytochrome c oxidase subunit 6a (COX6A, K02266): human COX6A1, COX6A2; budding yeast COX13
- cytochrome c oxidase subunit 6b (COX6B, K02267): human COX6B2, COX6B1; budding yeast COX12
- cytochrome c oxidase subunit 6c (COX6C, K02268): human COX6C
- cytochrome c oxidase subunit 7 (COX7, K02269): budding yeast COX9, COX7
- cytochrome c oxidase subunit 7a (COX7A, K02270): human COX7A1, COX7A2, COX7A2L
- cytochrome c oxidase subunit 7b (COX7B, K02271): human COX7B, COX7B2
- cytochrome c oxidase subunit 7c (COX7C, K02272): human COX7C; budding yeast COX8
- cytochrome c oxidase subunit 8 (COX8, K02273): human COX8A, COX8C
- cytochrome c oxidase subunit I (coxA, ctaD, K02274) [EC 7.1.1.9]
- cytochrome c oxidase subunit II (coxB, ctaC, K02275) [EC 7.1.1.9]
- cytochrome c oxidase subunit III (coxC, ctaE, K02276) [EC 7.1.1.9]
- cytochrome c oxidase subunit IV (coxD, ctaF, K02277) [EC 7.1.1.9]
- cytochrome o ubiquinol oxidase subunit II (cyoA, K02297) [EC 7.1.1.3]: E. coli cyoA
- cytochrome o ubiquinol oxidase subunit I (cyoB, K02298) [EC 7.1.1.3]: E. coli cyoB
- cytochrome o ubiquinol oxidase subunit III (cyoC, K02299): E. coli cyoC
- cytochrome o ubiquinol oxidase subunit IV (cyoD, K02300): E. coli cyoD
- cytochrome aa3-600 menaquinol oxidase subunit II (qoxA, K02826) [EC 7.1.1.5]
- cytochrome aa3-600 menaquinol oxidase subunit I (qoxB, K02827) [EC 7.1.1.5]
- cytochrome aa3-600 menaquinol oxidase subunit III (qoxC, K02828) [EC 7.1.1.5]
- cytochrome aa3-600 menaquinol oxidase subunit IV (qoxD, K02829) [EC 7.1.1.5]
- V-type H+-transporting ATPase 21kDa proteolipid subunit (ATPeV0B, ATP6F, K03661): human ATP6V0B; budding yeast VMA16
- V-type H+-transporting ATPase S1 subunit (ATPeVS1, ATP6S1, K03662): human ATP6AP1
- NADH:quinone reductase (non-electrogenic) (ndh, K03885) [EC 1.6.5.9]: budding yeast NDE2, NDI1, NDE1; E. coli ndh
- quinol---cytochrome c reductase iron-sulfur subunit, bacillus type (qcrA, K03886) [EC 7.1.1.8]
- quinol---cytochrome c reductase cytochrome b subunit, bacillus type (qcrB, K03887) [EC 7.1.1.8]
- quinol---cytochrome c reductase cytochrome c subunit, bacillus type (qcrC, K03888) [EC 7.1.1.8]
- quinol---cytochrome-c reductase cytochrome c subunit (qcrC, K03889) [EC 7.1.1.8]
- quinol---cytochrome c reductase iron-sulfur subunit (qcrA, K03890) [EC 7.1.1.8]
- quinol---cytochrome-c reductase cytochrome b subunit (qcrB, K03891) [EC 7.1.1.8]
- NADH dehydrogenase (ubiquinone) Fe-S protein 4 (NDUFS4, K03937): human NDUFS4
- NADH dehydrogenase (ubiquinone) Fe-S protein 5 (NDUFS5, K03938): human NDUFS5
- NADH dehydrogenase (ubiquinone) Fe-S protein 6 (NDUFS6, K03939): human NDUFS6
- NADH dehydrogenase (ubiquinone) flavoprotein 3 (NDUFV3, K03944): human NDUFV3
- NADH dehydrogenase (ubiquinone) 1 alpha subcomplex subunit 1 (NDUFA1, K03945): human NDUFA1
- NADH dehydrogenase (ubiquinone) 1 alpha subcomplex subunit 2 (NDUFA2, K03946): human NDUFA2
- NADH dehydrogenase (ubiquinone) 1 alpha subcomplex subunit 3 (NDUFA3, K03947): human NDUFA3
- NADH dehydrogenase (ubiquinone) 1 alpha subcomplex subunit 4 (NDUFA4, K03948): human 107984365, COXFA4, COXFA4L2
- NADH dehydrogenase (ubiquinone) 1 alpha subcomplex subunit 5 (NDUFA5, K03949): human NDUFA5
- NADH dehydrogenase (ubiquinone) 1 alpha subcomplex subunit 6 (NDUFA6, K03950): human NDUFA6
- NADH dehydrogenase (ubiquinone) 1 alpha subcomplex subunit 7 (NDUFA7, K03951): human NDUFA7
- NADH dehydrogenase (ubiquinone) 1 alpha subcomplex subunit 8 (NDUFA8, K03952): human NDUFA8
- NADH dehydrogenase (ubiquinone) 1 alpha subcomplex subunit 9 (NDUFA9, K03953): human NDUFA9
- NADH dehydrogenase (ubiquinone) 1 alpha subcomplex subunit 10 (NDUFA10, K03954): human NDUFA10
- NADH dehydrogenase (ubiquinone) 1 alpha/beta subcomplex 1, acyl-carrier protein (NDUFAB1, K03955): human NDUFAB1; budding yeast ACP1
- NADH dehydrogenase (ubiquinone) 1 alpha subcomplex subunit 11 (NDUFA11, K03956): human NDUFA11
- NADH dehydrogenase (ubiquinone) 1 beta subcomplex subunit 1 (NDUFB1, K03957): human NDUFB1
- NADH dehydrogenase (ubiquinone) 1 beta subcomplex subunit 2 (NDUFB2, K03958): human NDUFB2
- NADH dehydrogenase (ubiquinone) 1 beta subcomplex subunit 3 (NDUFB3, K03959): human NDUFB3
- NADH dehydrogenase (ubiquinone) 1 beta subcomplex subunit 4 (NDUFB4, K03960): human NDUFB4
- NADH dehydrogenase (ubiquinone) 1 beta subcomplex subunit 5 (NDUFB5, K03961): human NDUFB5
- NADH dehydrogenase (ubiquinone) 1 beta subcomplex subunit 6 (NDUFB6, K03962): human NDUFB6
- NADH dehydrogenase (ubiquinone) 1 beta subcomplex subunit 7 (NDUFB7, K03963): human NDUFB7
- NADH dehydrogenase (ubiquinone) 1 beta subcomplex subunit 8 (NDUFB8, K03964): human NDUFB8
- NADH dehydrogenase (ubiquinone) 1 beta subcomplex subunit 9 (NDUFB9, K03965): human NDUFB9
- NADH dehydrogenase (ubiquinone) 1 beta subcomplex subunit 10 (NDUFB10, K03966): human NDUFB10
- NADH dehydrogenase (ubiquinone) 1 subunit C1 (NDUFC1, K03967): human NDUFC1
- NADH dehydrogenase (ubiquinone) 1 subunit C2 (NDUFC2, K03968): human NDUFC2-KCTD14, NDUFC2
- pyrophosphatase PpaX (ppaX, K06019) [EC 3.6.1.1]
- cytochrome c (CYC, K08738): human CYCS; budding yeast CYC7, CYC1
- NADH dehydrogenase (ubiquinone) 1 beta subcomplex subunit 11 (NDUFB11, K11351): human NDUFB11
- NADH dehydrogenase (ubiquinone) 1 alpha subcomplex subunit 12 (NDUFA12, K11352): human NDUFA12
- NADH dehydrogenase (ubiquinone) 1 alpha subcomplex subunit 13 (NDUFA13, K11353): human NDUFA13
- phospholysine phosphohistidine inorganic pyrophosphate phosphatase (LHPP, K11725) [EC 3.6.1.1, 3.1.3.-]: human LHPP
- nucleosome-remodeling factor 38 kDa subunit (NURF38, K11726) [EC 3.6.1.1]
- cytochrome c oxidase subunit I+III (coxAC, K15408) [EC 7.1.1.9]
- cytochrome c oxidase cbb3-type subunit I/II (ccoNO, K15862) [EC 7.1.1.9]
- manganese-dependent inorganic pyrophosphatase (ppaC, K15986) [EC 3.6.1.1]
- polyphosphate kinase (ppk2, K22468) [EC 2.7.4.34]
- cytochrome bd-II ubiquinol oxidase subunit AppX (appX, K22501) [EC 7.1.1.7]: E. coli appX
- cytochrome aa3-type oxidase subunit SoxD (soxD, K24007)
- cytochrome aa3-type oxidase subunit III (soxC, K24008)
- cytochrome aa3-type oxidase subunit I (soxB, K24009) [EC 7.1.1.4]
- cytochrome aa3-type oxidase subunit II (soxA, K24010) [EC 7.1.1.4]
- cytochrome aa3-type oxidase subunit I/III (soxM, K24011) [EC 7.1.1.4]
- cytochrome c oxidase subunit IV (ctaF, K27109) [EC 7.1.1.9]

## Other compounds on the map
- Oxygen (C00007)
- Diphosphate (C00013)
- Triphosphate (C00536)

## Modules
- Fumarate reductase, prokaryotes (M00150)
- Cytochrome c oxidase, cbb3-type (M00156)
- NADH:ubiquinone oxidoreductase, mitochondria (M00142)
- Cytochrome bd ubiquinol oxidase (M00153)
- NADH dehydrogenase (ubiquinone) Fe-S protein/flavoprotein complex, mitochondria (M00143)
- NADH:quinone oxidoreductase, prokaryotes (M00144)
- NAD(P)H:quinone oxidoreductase, chloroplasts and cyanobacteria (M00145)
- NADH dehydrogenase (ubiquinone) 1 alpha subcomplex (M00146)
- NADH dehydrogenase (ubiquinone) 1 beta subcomplex (M00147)
- Succinate dehydrogenase (ubiquinone) (M00148)
- Succinate dehydrogenase, prokaryotes (M00149)
- Cytochrome bc1 complex respiratory unit (M00151)
- Cytochrome bc1 complex (M00152)
- Cytochrome c oxidase (M00154)
- Cytochrome c oxidase, prokaryotes (M00155)
- Cytochrome aa3-600 menaquinol oxidase (M00416)
- Cytochrome o ubiquinol oxidase (M00417)
- F-type ATPase, prokaryotes and chloroplasts (M00157)
- F-type ATPase, eukaryotes (M00158)
- V/A-type ATPase, prokaryotes (M00159)
- V-type ATPase, eukaryotes (M00160)

## References
- Sazanov LA and Hinchliffe P. Structure of the hydrophilic domain of respiratory complex I from Thermus thermophilus. Science 311:1430-6 (2006) doi:10.1126/science.1123809
- Hinchliffe P et al. Identification of a novel subunit of respiratory complex I from Thermus thermophilus. Biochemistry 45:4413-20 (2006) doi:10.1021/bi0600998
- PubMed ids linked to this entry: 16469879, 16584177
